Candidate Homo sapiens genes, from OCR of the figure and alias matching: TWIST1, CDH1, CTNNB1, SGSM2

Caption: (A) The figure shows the PI-PLC protein, which participates in the IP3 and IP4 synthesis pathways and mobilizes calcium to regulate cell reactions and proliferation requiring free calcium. This study showed that the presence of CKD inhibited PI-PLC expression. As a result, the IP3 and IP4 synthesis signaling pathway is impaired, decreasing or inhibiting the expression of IP3 and IP4 decreasing the mobilization of intracellular calcium. It is hypothesized that this dysregulation of calcium mobilization may progress to CKD-MBD (arrows in red show pathway advancement from the CKD patient hypothesis). (B) The figure shows the increased expression of transcription factors such as Snail from the activation of TFG-β receptor-dependent pathways (TGF-β1-Smad2/3 and p38 and Akt), which lead to decreased epithelial phenotypes and increased mesenchymal phenotypes. When there is a decrease or no expression of epithelial markers, there is an increase in the expression of transcription factors, such as Slug and Twist-1, which also lead to the inhibition of the epithelial phenotype and increase of the mesenchymal phenotype. This change in the phenotypic profile promotes the epithelial–mesenchymal transition, which leads to renal fibrosis. This study showed that patients with CKD did not express the Sgsm2 protein, and the hypothesis is that the absence of this protein leads to a decrease in the expression of E-cadherin and b-catenin, increasing the expression of mesenchymal markers and decreasing epithelial markers favoring EMT and, consequently, increasing renal fibrosis
Paper: Salivary proteomics profiling reveals potential biomarkers for chronic kidney disease: a pilot study. Bianca Uliana Picolo, et al. Front Med (Lausanne). 2024;11(NA). PMC11784343, F6
Pathway figure: The figure shows the PI-PLC protein, which participates in the IP3 and IP4 synthesis pathways and mobilizes calcium to regulate cell reactions and proliferation requiring free calcium
